Drug: Hydrochlorothiazide (JP18/USP/INN)
KEGG drug D00340
Also called: Esidrix (TN); Microzide (TN)

Properties
  Formula: C7H8ClN3O4S2
  Exact mass: 296.9645
  Mol weight: 297.74

Efficacy
  Antihypertensive, Diuretic, Na+-Cl- symport inhibitor

Diseases
  Hypertension

Targets
  SLC12A3 (TSC)

Class
  Cardiovascular agent
  DG03231  Antihypertensive
  DG01749  Thiazide diuretic
  DG01690  Sulfonamide diuretic
  DG01749  Thiazide diuretic

Products
  HYDROCHLOROTHIAZIDE (A-S Medication Solutions), HYDROCHLOROTHIAZIDE (A-S Medication Solutions), HYDROCHLOROTHIAZIDE (A-S Medication Solutions), HYDROCHLOROTHIAZIDE (A-S Medication Solutions), HYDROCHLOROTHIAZIDE (A-S Medication Solutions), HYDROCHLOROTHIAZIDE (A-S Medication Solutions), HYDROCHLOROTHIAZIDE (A-S Medication Solutions), HYDROCHLOROTHIAZIDE (A-S Medication Solutions), HYDROCHLOROTHIAZIDE (A-S Medication Solutions), HYDROCHLOROTHIAZIDE (A-S Medication Solutions), HYDROCHLOROTHIAZIDE (A-S Medication Solutions), HYDROCHLOROTHIAZIDE (A-S Medication Solutions), HYDROCHLOROTHIAZIDE (A-S Medication Solutions), HYDROCHLOROTHIAZIDE (A-S Medication Solutions), HYDROCHLOROTHIAZIDE (A-S Medication Solutions), HYDROCHLOROTHIAZIDE (A-S Medication Solutions), HYDROCHLOROTHIAZIDE (Accord Healthcare), HYDROCHLOROTHIAZIDE (Actavis Pharma), HYDROCHLOROTHIAZIDE (Actavis Pharma), HYDROCHLOROTHIAZIDE (Alembic Pharmaceuticals Limited), HYDROCHLOROTHIAZIDE (Alembic Pharmaceuticals), HYDROCHLOROTHIAZIDE (American Health Packaging), HYDROCHLOROTHIAZIDE (American Health Packaging), HYDROCHLOROTHIAZIDE (Aphena Pharma Solutions - Tennessee), HYDROCHLOROTHIAZIDE (Aphena Pharma Solutions - Tennessee), HYDROCHLOROTHIAZIDE (Aphena Pharma Solutions - Tennessee), HYDROCHLOROTHIAZIDE (Aphena Pharma Solutions - Tennessee), HYDROCHLOROTHIAZIDE (Aphena Pharma Solutions - Tennessee), HYDROCHLOROTHIAZIDE (Aphena Pharma Solutions - Tennessee), HYDROCHLOROTHIAZIDE (Aphena Pharma Solutions - Tennessee), HYDROCHLOROTHIAZIDE (Aphena Pharma Solutions - Tennessee), HYDROCHLOROTHIAZIDE (Aphena Pharma Solutions - Tennessee), HYDROCHLOROTHIAZIDE (Aurobindo Pharma Limited), HYDROCHLOROTHIAZIDE (Aurobindo Pharma Limited), HYDROCHLOROTHIAZIDE (AvPAK), HYDROCHLOROTHIAZIDE (Bryant Ranch Prepack), HYDROCHLOROTHIAZIDE (Bryant Ranch Prepack), HYDROCHLOROTHIAZIDE (Bryant Ranch Prepack), HYDROCHLOROTHIAZIDE (Bryant Ranch Prepack), HYDROCHLOROTHIAZIDE (Bryant Ranch Prepack), HYDROCHLOROTHIAZIDE (Bryant Ranch Prepack), HYDROCHLOROTHIAZIDE (Bryant Ranch Prepack), HYDROCHLOROTHIAZIDE (Bryant Ranch Prepack), HYDROCHLOROTHIAZIDE (Bryant Ranch Prepack), HYDROCHLOROTHIAZIDE (Bryant Ranch Prepack), HYDROCHLOROTHIAZIDE (Bryant Ranch Prepack), HYDROCHLOROTHIAZIDE (Bryant Ranch Prepack), HYDROCHLOROTHIAZIDE (Bryant Ranch Prepack), HYDROCHLOROTHIAZIDE (Bryant Ranch Prepack), HYDROCHLOROTHIAZIDE (Bryant Ranch Prepack), HYDROCHLOROTHIAZIDE (Bryant Ranch Prepack), HYDROCHLOROTHIAZIDE (Bryant Ranch Prepack), HYDROCHLOROTHIAZIDE (Bryant Ranch Prepack), HYDROCHLOROTHIAZIDE (Bryant Ranch Prepack), HYDROCHLOROTHIAZIDE (Chartwell RX), HYDROCHLOROTHIAZIDE (Coupler LLC), HYDROCHLOROTHIAZIDE (Coupler LLC), HYDROCHLOROTHIAZIDE (Coupler LLC), HYDROCHLOROTHIAZIDE (DIRECT RX), HYDROCHLOROTHIAZIDE (Direct_Rx), HYDROCHLOROTHIAZIDE (Exelan Pharmaceuticals), HYDROCHLOROTHIAZIDE (Golden State Medical Supply), HYDROCHLOROTHIAZIDE (Heritage Pharmaceuticals Inc. d/b/a Avet Pharmaceuticals), HYDROCHLOROTHIAZIDE (JUBILANT CADISTA PHARMACEUTICALS), HYDROCHLOROTHIAZIDE (Lake Erie Medical DBA Quality Care Products LLC), HYDROCHLOROTHIAZIDE (Leading Pharma), HYDROCHLOROTHIAZIDE (Legacy Pharmaceutical Packaging), HYDROCHLOROTHIAZIDE (NCS HealthCare of KY), HYDROCHLOROTHIAZIDE (NCS HealthCare of KY), HYDROCHLOROTHIAZIDE (NCS HealthCare of KY), HYDROCHLOROTHIAZIDE (Northwind Pharmaceuticals), HYDROCHLOROTHIAZIDE (Northwind Pharmaceuticals), HYDROCHLOROTHIAZIDE (Northwind Pharmaceuticals), HYDROCHLOROTHIAZIDE (Northwind Pharmaceuticals), HYDROCHLOROTHIAZIDE (Northwind Pharmaceuticals), HYDROCHLOROTHIAZIDE (Northwind Pharmaceuticals), HYDROCHLOROTHIAZIDE (Northwind Pharmaceuticals), HYDROCHLOROTHIAZIDE (Northwind Pharmaceuticals), HYDROCHLOROTHIAZIDE (Northwind Pharmaceuticals), HYDROCHLOROTHIAZIDE (Northwind Pharmaceuticals), HYDROCHLOROTHIAZIDE (Northwind Pharmaceuticals), HYDROCHLOROTHIAZIDE (NuCare Pharmaceuticals), HYDROCHLOROTHIAZIDE (NuCare Pharmaceuticals), HYDROCHLOROTHIAZIDE (NuCare Pharmaceuticals), HYDROCHLOROTHIAZIDE (NuCare Pharmaceuticals), HYDROCHLOROTHIAZIDE (NuCare Pharmaceuticals), HYDROCHLOROTHIAZIDE (NuCare Pharmaceuticals), HYDROCHLOROTHIAZIDE (NuCare Pharmaceuticals), HYDROCHLOROTHIAZIDE (NuCare Pharmaceuticals), HYDROCHLOROTHIAZIDE (NuCare Pharmaceuticals), HYDROCHLOROTHIAZIDE (Oxford Pharmaceuticals), HYDROCHLOROTHIAZIDE (PD-Rx Pharmaceuticals), HYDROCHLOROTHIAZIDE (PD-Rx Pharmaceuticals), HYDROCHLOROTHIAZIDE (PD-Rx Pharmaceuticals), HYDROCHLOROTHIAZIDE (PD-Rx Pharmaceuticals), HYDROCHLOROTHIAZIDE (PD-Rx Pharmaceuticals), HYDROCHLOROTHIAZIDE (PD-Rx Pharmaceuticals), HYDROCHLOROTHIAZIDE (Preferred Pharmaceuticals), HYDROCHLOROTHIAZIDE (Preferred Pharmaceuticals), HYDROCHLOROTHIAZIDE (Preferred Pharmaceuticals), HYDROCHLOROTHIAZIDE (Preferred Pharmaceuticals), HYDROCHLOROTHIAZIDE (Preferred Pharmaceuticals), HYDROCHLOROTHIAZIDE (Proficient Rx LP), HYDROCHLOROTHIAZIDE (Proficient Rx LP), HYDROCHLOROTHIAZIDE (Proficient Rx LP), HYDROCHLOROTHIAZIDE (Proficient Rx LP), HYDROCHLOROTHIAZIDE (Proficient Rx LP), HYDROCHLOROTHIAZIDE (Proficient Rx LP), HYDROCHLOROTHIAZIDE (Proficient Rx LP), HYDROCHLOROTHIAZIDE (Proficient Rx LP), HYDROCHLOROTHIAZIDE (Proficient Rx LP), HYDROCHLOROTHIAZIDE (Proficient Rx LP), HYDROCHLOROTHIAZIDE (Proficient Rx LP), HYDROCHLOROTHIAZIDE (Proficient Rx LP), HYDROCHLOROTHIAZIDE (Proficient Rx LP), HYDROCHLOROTHIAZIDE (QPharma), HYDROCHLOROTHIAZIDE (QPharma), HYDROCHLOROTHIAZIDE (QPharma), HYDROCHLOROTHIAZIDE (QPharma), HYDROCHLOROTHIAZIDE (QPharma), HYDROCHLOROTHIAZIDE (Quality Care Products LLC), HYDROCHLOROTHIAZIDE (REMEDYREPACK), HYDROCHLOROTHIAZIDE (REMEDYREPACK), HYDROCHLOROTHIAZIDE (REMEDYREPACK), HYDROCHLOROTHIAZIDE (REMEDYREPACK), HYDROCHLOROTHIAZIDE (REMEDYREPACK), HYDROCHLOROTHIAZIDE (REMEDYREPACK), HYDROCHLOROTHIAZIDE (REMEDYREPACK), HYDROCHLOROTHIAZIDE (REMEDYREPACK), HYDROCHLOROTHIAZIDE (REMEDYREPACK), HYDROCHLOROTHIAZIDE (RedPharm Drug), HYDROCHLOROTHIAZIDE (RedPharm Drug), HYDROCHLOROTHIAZIDE (Redpharm Drug), HYDROCHLOROTHIAZIDE (Redpharm drug), HYDROCHLOROTHIAZIDE (Rising Pharma Holdings), HYDROCHLOROTHIAZIDE (ST. MARY'S MEDICAL PARK PHARMACY), HYDROCHLOROTHIAZIDE (ScieGen Pharmaceuticals), HYDROCHLOROTHIAZIDE (ScieGen Pharmaceuticals), HYDROCHLOROTHIAZIDE (Solco Healthcare U.S.), HYDROCHLOROTHIAZIDE (St. Mary's Medical Park Pharmacy), HYDROCHLOROTHIAZIDE (St. Mary's Medical Park Pharmacy), HYDROCHLOROTHIAZIDE (Teva Pharmaceuticals USA), HYDROCHLOROTHIAZIDE (Unichem Pharmaceuticals (USA)), HYDROCHLOROTHIAZIDE (Unichem Pharmaceuticals (USA)), HYDROCHLOROTHIAZIDE (Westminster Pharmaceuticals)

Classification
  Anatomical Therapeutic Chemical (ATC) classification > C CARDIOVASCULAR SYSTEM > C03 DIURETICS > C03A LOW-CEILING DIURETICS, THIAZIDES > C03AA Thiazides, plain > C03AA03 Hydrochlorothiazide
  USP drug classification > Cardiovascular Agents > Diuretics, Thiazide > Hydrochlorothiazide
  Therapeutic category of drugs in Japan > 2  Agents affecting individual organs > 21  Cardiovascular agents > 213  Diuretics > 2132  Thiazides
  Therapeutic category of drugs in Japan > 2  Agents affecting individual organs > 21  Cardiovascular agents > 214  Antihypertensives > 2149  Others
  Drug groups > Cardiovascular agent > DG03231  Antihypertensive > DG01749  Thiazide diuretic
  Drug groups > Cardiovascular agent > DG01690  Sulfonamide diuretic > DG01749  Thiazide diuretic
  Drug classes > Cardiovascular agent > DG03231  Antihypertensive
  Target-based classification of drugs > Transporters > Solute carrier family > SLC12 > SLC12A3 (TSC)
  Drugs listed in the Japanese Pharmacopoeia > Chemicals

Comment
  Thiazides
  Same as: C07041
  Therapeutic category: 2132 2149
  ATC code: C03AA03
  Product: D00340<JP/US>
  Product (mixture): D07895<JP/US> D09196<JP/US> D09197<JP/US> D09219<JP/US> D10249<US> D10268<US> D10269<US> D10270<US> D10271<US> D10273<US> D10275<US> D10276<US> D10277<US> D10278<US> D10279<US> D10280<US> D10284<US> D10286<US> D10288<US> D10805<JP>

Cross-references
  CAS: 58-93-5
  PubChem: 7847406
  ChEBI: 5778
  PDB-CCD: HCZ[PDBj]
  LigandBox: D00340
  NIKKAJI: J1.920H
